SynGO synapse annotation of Syt11
GO-CAM causal activity model. Organism: Rattus norvegicus.
Rationale: Results section. "Ultrastructural localization of Syt11 in rat hippocampal CA1 synapses by immunoelectron microscopy" -Literal: "We finally examined the ultrastructural distribution of Syt11 protein in rat hippocampus by immunogold EM (Fig. 6) ...In axon terminals, Syt11 signals were colocalized with presynaptic vesicles as well as the active zones..." 22/2/2018 Pim - Based on the known transmembrane topology of the protein, the "integral component of ... membrane" term was chosen.. Experimental description: Methods section: "Electron microcopy" -Literal. "Ultrastructural subcellular localization of Syt11 in rat brains was examined using immuno-EM, as described previously (Paik et al., 2011). CA1 hippocampal sections of rat brains (60 lm; 8 weeks) were incubated for 2 h with goat anti-Syt11 antibodies (1:200) and rabbit anti-goat IgG 10 nm gold-conjugated (EMS, #25228, SUA) ....."
Gene products: Syt11

Annotated activities:
1. activity of Syt11 [PMID 22960622]
   occurs in: presynaptic active zone membrane (part of Schaffer collateral - CA1 synapse) [PMID 22960622]